saracatinib
Rattus norvegicus, Comparative Toxicogenomics Database, MeSH C515233

Interactions in context:
- saracatinib inhibits the reaction [Lipopolysaccharides results in increased phosphorylation of CAV1 protein] (PMID 26357463)

Effects on cell and tissue processes:
- [[NADP co-treated with Glutathione] results in increased xenobiotic metabolic process] which results in increased oxidation of and results in increased glutathionylation of saracatinib, in Microsomes, Liver (PMID 27769111)
